# DCAF12
Organism: Homo sapiens
Identifier: Q5T6F0
Protein name: DDB1- and CUL4-associated factor 12

Regulation collected from pathway and interaction resources:
1. BMPR1B (Bone morphogenetic protein receptor type-1B) acts on DCAF12 [HPRD, PhosphoPoint; PMID 15761153]
2. TGFBR1 (TGF-beta receptor type-1) acts on DCAF12 [HPRD, PhosphoPoint; PMID 15761153]
3. AR (Androgen receptor) regulates transcription of DCAF12 [HTRIdb; PMID 20610535]
4. FOXP3 (Forkhead box protein P3) regulates transcription of DCAF12 [HTRIdb; PMID 20554955]
5. Binding partners, no direction known: DDB1 [DIP, HINT, Lit-BM-17; PMID 19966799, 16949367, 35271311, 36715408, 16964240]

Intercellular roles and location: intracellular